MNXR117492: sphingomyelin deacylase

Reaction: sphing-4-enine-phosphocholine (MNXM1104253) + a fatty acid (MNXM739618) = an N-acyl-sphingosylphosphorylcholine (MNXM1107930) + H2O (WATER)
Not balanced or not checked.
EC numbers: 3.5.1.109 (sphingomyelin deacylase)

The same reaction in each source database:
- MetaCyc RXN-12339: an N-acyl-sphingosylphosphorylcholine + H2O => a fatty acid + sphingosylphosphorylcholine
